Caption: The activation of ΔFosB transcription with morphine induction and inhibition of ΔFosB transcription via microinjection of BLF. When morphine is injected, high dopamine concentrations accumulate in the synapse. Dopamine binds to D1 receptors and then activates the cAMP/PKA/CREB pathway. Finally, the transcription activity of ΔFosB is regulated. Once translated, ΔFosB maintains a morphine addictive state by regulating genes involved in synaptic plasticity, leading to morphine dependence and tolerance. Nevertheless, BLF infusion can inhibit the cAMP/PKA/CREB pathway to diminish the synthesis of ΔFosB and negatively mediate CK2 through some unknown pathways; thus, protein ΔFosB phosphorylation is inhibited, thereby promoting its degradation. Ultimately, the level of ΔFosB eventually may be negatively regulated. Gray arrows and text indicate the pathway inhibited by BLF injection. CaMKII, Calcium-calmodulin dependent protein kinase II; CK2, Casein kinase 2.
Paper: Postretrieval Microinjection of Baclofen Into the Agranular Insular Cortex Inhibits Morphine-Induced CPP by Disrupting Reconsolidation. Kuisheng Sun, et al. Front Pharmacol. 2020;11:743. PMC7248341, F10
Pathway figure: Activation of ΔFosB transcription with morphine induction and inhibition of ΔFosB transcription via microinjection of BLF
